Regulated operon: ycdA
Organism: Bacillus subtilis 168
Source: DBTBS 4.1

Genes
Genes Synonyms Direction Genome position Function COG ID
ycdA
- 299438..300502

 

Operon evidence: Northern blotting (0.9 kb transcript); upstream and downstream genes are on the opposite strand
Reference: BSORF

Promoters

Binding factor Regulation Location Absolute position Binding seq.(cis-element) Experimental evidence
DegU Positive -130:-40 300723..300813 CCAACTAATCAAAAAGTAATAGTCTAAAATACACAGTTTTCTGAGTTTACCAGTTTTACCAGAACATTTTTCACCAAAAATAGGATGATGA Kobayashi K, et al. (2010): AR HB DB GS
Ogura M, et al. (2012): GS FT DP
SigA Promoter -50:+10 300674..300733 TAGGATGATGAACCTATTCAATATAAAAGCTAATAATCTTAAAATTAATTCCGTTGTAAC Irnov I, et al. (2010): ND
Ogura M, et al. (2012): ND

Terminator

Terminator sequence Absolute position Position from stop codon Free energy [kcal/mol] Downstream of
GGAAATAGCCATGACGGCTATTTCCTTTTTTATTT
     >>>>>     <<<<<
299408..299422
16..30
-8.8
ycdA
